1-4-D-xylooligosaccharides (cpd21753) in ModelSEED biochemistry

formula C20H32O17R2, charge 0, mass 546.0; SMILES *O[C@@H]1OC[C@@H](O[C@@H]2OC[C@@H](O[C@@H]3OC[C@@H](O[C@@H]4OC[C@@H](O*)[C@H](O)[C@H]4O)[C@H](O)[C@H]3O)[C@H](O)[C@H]2O)[C@H](O)[C@H]1O

Synonyms: a (1->4)-beta-D-xylan oligosaccharide

MetaCyc 1-4-D-xylooligosaccharides

Formed in:
- 1-4-beta-Xylan <=> 1-4-D-xylooligosaccharides (rxn17994, EC 3.2.1.8)
Consumed in:
- H2O + 1-4-D-xylooligosaccharides <=> beta-D-Xylose (rxn17960, EC 3.2.1.37)